polyamine metabolism in an organism that the file does not name
Subsystem of OptFlux repository model iSR432, a genome-scale metabolic model of an organism that the file does not name. It holds 4 reactions.

1. argininedecarboxylase (ARGDC), EC 4.1.1.19
   arg-L + H+ → Agmatine + CO2  (cytosol)

2. agmatinase (AGMT), EC 3.5.3.11
   Agmatine + H2O → Putrescine + Urea CH4N2O  (cytosol)

3. spermidinesynthase (SPMS), EC 2.5.1.16
   S-Adenosylmethioninamine + Putrescine → 5-Methylthioadenosine + H+ + Spermidine  (cytosol)

4. Adenosylmethioninedecarboxylase (ADMDCr), EC 4.1.1.50
   S-Adenosyl-L-methionine + H+ ⇌ S-Adenosylmethioninamine + CO2  (cytosol)